IP3K2, Inositol 1,4,5-triphosphate kinase 2 (Drosophila melanogaster)
============================================================

Lipid-related gene in the LIPID MAPS Proteome Database (LMP008981). Gene ID 32285. UniProt Q9VYE6, Q9VYE7, Q7KV26.

Synonyms: CG12724; CG15745; CG1630; CG34359; CG45017; D-IP3K2; DIP3K2; Dmel\CG45017; dmIP3K2; dmIP3Kbeta; dmIP[[3]]beta; IP[[3]]K-2; IP[[3]]K2; NP2758
Map Location: 11E11-11E11
KEGG pathways: Inositol phosphate metabolism; Inositol phosphate metabolism, PI=> PIP2 => Ins(1,4,5)P3 => Ins(1,3,4,5)P4; Metabolic pathways; Phosphatidylinositol signaling system
Reactome pathways: Inositol phosphate metabolism; Metabolism; Synthesis of IP3 and IP4 in the cytosol
GO function: calcium-dependent protein binding (IDA); calmodulin binding (IDA); inositol-1,4,5-trisphosphate 3-kinase activity (IEA)
GO process: inositol phosphate biosynthetic process (IDA); phosphorylation (IDA)
GO component: cytoplasm (IDA)
Domains: Inositol polyphosphate kinase